Target: DENND5A
Organism: Homo sapiens
Identifier: Q6IQ26
Protein name: DENN domain-containing protein 5A

Regulation collected from pathway and interaction resources:
- FOXP3 (Forkhead box protein P3) regulates transcription of DENND5A [HTRIdb; PMID 20554955]

Intercellular roles and location: intracellular, transmembrane